Type: protein
Organism: Homo sapiens

Targets:
1. [this protein] up-regulates RAR (protein family) by binding. PMID 15650024
2. [this protein] up-regulates RARA by binding. PMID 15650024
3. [this protein] up-regulates RARB by binding. PMID 15650024
4. [this protein] up-regulates RARG by binding. PMID 15650024
5. [this protein] down-regulates the activity of GATA2 by binding. PMID 29407449
6. [this protein] increases the expression of OXT by transcriptional regulation (indirect). PMID 6153132

Regulator: THRA
Identifier: P10827
Protein name: Thyroid hormone receptor alpha